Text mining of the figure suggests these Homo sapiens genes: NFKBIA, NFKB1, MAG, MMP9

Caption: . Diagram of the signal pathway that Mag inhibits breast cancer cell invasion and migration.
Paper: The natural compound magnolol inhibits invasion and exhibits potential in human breast cancer therapy. Ying Liu, et al. Sci Rep. 2013;3:3098. PMC3827615, F5
Pathway figure: The natural compound magnolol inhibits invasion and exhibits potential in human breast cancer therapy
